neoisoliquiritin
Homo sapiens, Comparative Toxicogenomics Database, MeSH C098467

Interactions in context:
- neoisoliquiritin affects the reaction [[lipopolysaccharide, Escherichia coli O111 B4 co-treated with Adenosine Triphosphate] results in increased cleavage of CASP1 protein] (PMID 38401882)
- neoisoliquiritin inhibits the reaction [Cadmium Chloride results in increased cleavage of CASP1 protein] (PMID 38401882)
- neoisoliquiritin inhibits the reaction [Cadmium Chloride results in increased expression of CASP1 mRNA] (PMID 38401882)
- neoisoliquiritin affects the reaction [[lipopolysaccharide, Escherichia coli O111 B4 co-treated with Adenosine Triphosphate] results in increased cleavage of IL1B protein] (PMID 38401882)
- neoisoliquiritin inhibits the reaction [Cadmium Chloride results in increased cleavage of IL1B protein] (PMID 38401882)
- neoisoliquiritin inhibits the reaction [Cadmium Chloride results in increased expression of IL1B mRNA] (PMID 38401882)
- neoisoliquiritin affects the reaction [[lipopolysaccharide, Escherichia coli O111 B4 co-treated with Adenosine Triphosphate] results in increased expression of NLRP3 protein] (PMID 38401882)
- neoisoliquiritin inhibits the reaction [Cadmium Chloride results in increased expression of NLRP3 mRNA] (PMID 38401882)
- neoisoliquiritin inhibits the reaction [Cadmium Chloride results in increased expression of NLRP3 protein] (PMID 38401882)
- neoisoliquiritin affects the reaction [[lipopolysaccharide, Escherichia coli O111 B4 co-treated with Adenosine Triphosphate] results in increased expression of PYCARD protein] (PMID 38401882)
- neoisoliquiritin inhibits the reaction [Cadmium Chloride results in increased expression of PYCARD protein] (PMID 38401882)

Effects on cell and tissue processes:
- neoisoliquiritin inhibits the reaction [Cadmium Chloride results in increased positive regulation of cell death], in Caco-2 Cells (PMID 38401882)
